ITGAV-ITGB6-SPP1 complex
Homo sapiens, CORUM

Synonyms: integrin complex
Functions: protein binding; cell adhesion
Purification: affinity chromatography technology
Reference: PMID 16005200

Subunits (3):
- ITGAV (integrin subunit alpha V): Integrin alpha-V
- ITGB6 (integrin subunit beta 6): Integrin beta-6
- SPP1 (secreted phosphoprotein 1): Osteopontin
